# GOODWIN_SEEDLINGS_50MM-AL-TREATMENT_DN

Organism: Arabidopsis thaliana
Source: PlantGSEA

Down-regulated transcripts in Arabidopsis seedlings in response to 50 ?M aluminum treatment (Table 3 PubmedID:NA)

Genes (87):
EDA36, CESA6, XTH4, ARI1, RPL23AA, GAMMA-H2AX, AT5G19940, AT2G45180, TIP2, VSP1, HOL2, AT4G12490, CAT2, TI2, PIP1A, AT4G26230, TIM10, AT1G17200, AT1G23410, CYP83A1, ERD9, AT3G09500, LCR68, emb2738, RD28,
CPN10, BGAL1, LHCB2.2, SWEET1, DiT1, AT5G14910, AT1G59860, HSP23.6-MITO, AT2G27710, TIM9, AT5G64120, MES8, AT4G21870, AT1G41880, AT1G22690, OMT1, XTH15, AT5G62350, emb1473, LTP5, RPS15, FD1, AT5G47700, NHL1, AT1G01100,
AT5G19880, AT5G60070, GER3, XTH9, XTH16, AT1G29670, CPN20, PRP4, AT2G19730, AT3G20820, AT1G32470, DELTA-TIP, ELP, PSK5, CCR2, ELIP1, PAL2, AT1G01170, CA1, LHCB3, SCPL34, LHCB4.2, THI1, ESM1, PIP2A,
PORA, RPL27AB, AT1G48750, PSAN, PAL1, NOP10, bHLH115, AT5G39900, PnsB3, EMB2654, NRT1.5, RNS3

Collection: other
